Relations of Homo sapiens NCKAP1L in Comparative Toxicogenomics Database, through Pathway Commons
This database curates links between chemicals and genes. Its gene-to-gene pairs are inferred by rule, often only because both genes are linked to the same chemical, so the cited papers may not show a direct effect.

NCKAP1L is affected by 2,2',4,4'-Tetrabromodiphenyl ether [PMID 31675489]; 3,3',5,5'-tetrabromobisphenol A [PMID 31675489]; CGP 52608 [PMID 28238834]; N(alpha)-methyl-L-tryptophan [PMID 31054353]; all-trans-retinoic acid [PMID 33167477]; benzo[a]pyrene [PMID 27901495]; bisphenol A [PMID 31675489]; decabromodiphenyl ether [PMID 31675489]; nickel atom [PMID 23195993, 25583101]; ozone [PMID 35430440]; sodium arsenite [PMID 21457566]; testosterone [PMID 33359661]; triclosan [PMID 30510588]; valproic acid [PMID 25979313].
NCKAP1L is in a complex with RORA.